Moving towards clinical trials for mitochondrial diseases
Moving towards clinical trials for mitochondrial diseases. Robert D.S. Pitceathly, et al. J Inherit Metab Dis. 2021 Jan;44(1):22-41. PMC8432143, F2

Mechanisms of action of emerging therapies. Drugs affecting mitochondrial biogenesis act on the PGC1α pathway. PGC1α is a master transcriptional coactivator of several transcription factors including PPARα,δ,γ, NRF1,2, ERR and TFAM. PGC1α is activated by phosphorylation by AMPK and deacetylation by NAD+‐dependent sirtuin, and is also controlled by mTOR. Drugs acting on these pathways include AICAR which activates AMPK, resveratrol which activates sirtuin, NAD+ modulators and PARP1 inhibitors which increase NAD+ levels, rapamycin and ABI009 which act on mTORC1, bezafibrate which activates PPARα, REN001 which activates PPARδ, glitazones which activate PPARγ and omaveloxolone which activates NRF2. Gene therapy vectors for example, AAVs transduce target cells by first being endocytosed at the plasma membrane. The viral genome is released in the nucleus where it forms an episome and is transcribed by target cell transcriptional machinery. mRNAs are translated in the cytosol. The nascent protein contains a mitochondrial targeting sequence which enables entry into mitochondria by interacting with the TOM22/TIM23 complex. Nucleoside based trial drugs are currently only applicable to one subtype of MDDS, namely thymidine kinase 2 deficiency. Several candidate therapies act on pathways related to the production of ROS, such as superoxide and hydrogen peroxide. Their intermediates have important cellular signalling functions, but also contribute to disease pathophysiology and cell death in mitochondrial disease. Levels of ROS are controlled by the glutathione and peroxidoredoxin/thioredoxin pathways. EPI743 and idebenone are both CoQ analogues which are thought to affect glutathione levels and Sonlicromanol acts on the peroxidoredoxin/thioredoxin pathway. Key: AAV, adeno‐associated virus; cytc, cytochrome c; CoQ, coenzyme Q; AMPK, AMP activated protein kinase; GSH, glutathione (reduced); GSSG, glutathione (oxidised); ERR, oestrogen related receptor; MDDS, mitochondrial DNA depletion syndrome; mRNA, messenger RNA; mTORC1, mechanistic target of rapamycin complex 1; NAD, nicotinamide adenine dinucleotide; NRF, nuclear respiratory factor; PARP1, poly(ADP‐ribose) polymerase 1; PGC1α, peroxisome proliferator‐activated receptor gamma coactivator 1‐alpha; PPAR, peroxisome proliferator‐activated receptor; POLG, polymerase gamma; Prx, peroxiredoxin; ROS, reactive oxygen species; TCA, tricarboxylic acid; TFAM, transcription factor A, mitochondrial; TIM, translocase of inner membrane; TOM, translocase of outer membrane; Trx, thioredoxin

Possible Homo sapiens genes, matched automatically to the figure's text: PARP1, TFAM, POLG, POLRMT
